MNXR206421: reaction in the MetaNetX namespace

Reaction: probenecid (MNXM95638) [side 1] = probenecid (MNXM95638) [side 2]
Mass and charge balanced. Transport between compartments.
Compounds:
- probenecid (MNXM95638; chebi:8426), C13H19NO4S, charge 0, SMILES CCCN(CCC)S(=O)(=O)C1=CC=C(C(=O)O)C=C1

The same reaction in each source database:
- VMH PROBte: Probenecid [cytosol] => Probenecid [extracellular]
- VMH PROBtepp: Probenecid [cytosol] => Probenecid [periplasm]
- VMH PROBtex: Probenecid [extracellular] => Probenecid [periplasm]
